Thiomorpholine 3-carboxylate (cpd02427) in ModelSEED biochemistry

formula C5H9NO2S, charge 0, mass 146.0; SMILES O=C([O-])C1CSCC[NH2+]1; InChIKey JOKIQGQOKXGHDV-UHFFFAOYSA-N

Synonyms: thiomorpholine-3-carboxylate

KEGG C03901; MetaCyc THIOMORPHOLINE-3-CARBOXYLATE

Consumed in:
- NAD + Thiomorpholine 3-carboxylate <=> NADH + 2 H+ + 3,4-Dehydrothiomorpholine-3-carboxylate (rxn03014, EC 1.5.1.25)
- NADP + Thiomorpholine 3-carboxylate <=> NADPH + 2 H+ + 3,4-Dehydrothiomorpholine-3-carboxylate (rxn03015, EC 1.5.1.25)
- Thiomorpholine 3-carboxylate + NAD-P-OR-NOP <=> 2 H+ + 3,4-Dehydrothiomorpholine-3-carboxylate + NADH-P-OR-NOP (rxn17244, EC 1.5.1.25)